Menaquinone biosynthesis in Porphyromonas gingivalis (strain ATCC 33277 / DSM 20709 / CIP 103683 / JCM 12257 / NCTC 11834 / 2561)

Class: Quinol/quinone metabolism

Sub-pathway: menaquinol from 1,4-dihydroxy-2-naphthoate
Step 2 of 2: Demethylmenaquinone methyltransferase, gene menG (PGN_0975), UniProt B2RJE9, EC 2.1.1.163
  a 2-demethylmenaquinol + S-adenosyl-L-methionine = a menaquinol + S-adenosyl-L-homocysteine + H(+) [RHEA:42640]
  Function: Methyltransferase required for the conversion of demethylmenaquinol (DMKH2) to menaquinol (MKH2).
  Evidence for the pathway: by sequence model
